MNXR193760: UDP-3-O-(3-hydroxymyristoyl)glucosamine N-acyltransferase

Reaction: UDP-2-N-[(3R)-3-hydroxy-15-methylhexadecanoyl]-3-O-[(3R)-3-hydroxy-13-methyltetradecanoyl]-alpha-D-glucosamine + H(+) + a soluble [acyl-carrier protein] = UDP-3-O-[(3R)-3-hydroxy-13-methyltetradecanoyl]-alpha-D-glucosamine + a (3R)-3-hydroxy-15-methylhexanoyl-[acp]
Mass and charge balanced.
Compounds:
- UDP-2-N-[(3R)-3-hydroxy-15-methylhexadecanoyl]-3-O-[(3R)-3-hydroxy-13-methyltetradecanoyl]-alpha-D-glucosamine (MNXM1132806; metacycM:CPD-24233), C47H83N3O20P2, charge -2, SMILES CC(C)CCCCCCCCCCC[C@@H](O)CC(=O)N[C@H]1[C@@H](OP(=O)([O-])OP(=O)([O-])OC[C@H]2O[C@@H](N3C=CC(=O)NC3=O)[C@H](O)[C@@H]2O)O[C@H](CO)[C@@H](O)[C@@H]1OC(=O)C[C@H](O)CCCCCCCCCC(C)C
- H(+) (MNXM1; mnx:PROTON), H, charge 1, SMILES [H+]
- a soluble [acyl-carrier protein] (MNXM740695; metacycM:ACP), C14H25N3O8PS*2, charge -1, SMILES [*]N[C@@H](COP(=O)([O-])OCC(C)(C)[C@@H](O)C(=O)NCCC(=O)NCCS)C([*])=O
- UDP-3-O-[(3R)-3-hydroxy-13-methyltetradecanoyl]-alpha-D-glucosamine (MNXM1132807; metacycM:CPD-24234), C30H52N3O18P2, charge -1, SMILES CC(C)CCCCCCCCC[C@@H](O)CC(=O)O[C@@H]1[C@@H]([NH3+])[C@@H](OP(=O)([O-])OP(=O)([O-])OC[C@H]2O[C@@H](N3C=CC(=O)NC3=O)[C@H](O)[C@@H]2O)O[C@H](CO)[C@H]1O
- a (3R)-3-hydroxy-15-methylhexanoyl-[acp] (MNXM1134727; metacycM:R-3-hydroxy15-methylhexadecanoyl-ACPs), C31H57N3O10PS*2, charge -1, SMILES [*]N[C@@H](COP(=O)([O-])OCC(C)(C)[C@@H](O)C(=O)NCCC(=O)NCCSC(=O)C[C@H](O)CCCCCCCCCCCC(C)C)C([*])=O
EC numbers: 2.3.1.191 (UDP-3-O-(3-hydroxymyristoyl)glucosamine N-acyltransferase)

The same reaction in each source database:
- MetaCyc RXN-22241: a (3R)-3-hydroxy-15-methylhexanoyl-[acp] + UDP-3-O-[(3R)-3-hydroxy-13-methyltetradecanoyl]-alpha-D-glucosamine => UDP-2-N-[(3R)-3-hydroxy-15-methylhexadecanoyl]-3-O-[(3R)-3-hydroxy-13-methyltetradecanoyl]-alpha-D-glucosamine + a soluble [acyl-carrier protein] + H+
